A KEGG ortholog group

This ortholog is marginal zone B- and B1-cell-specific protein.
KEGG ortholog K25686
Symbol: MZB1

Genes in model organisms
* Homo sapiens (human): MZB1
